Pathway figure: Totoro: Identifying Active Reactions During the Transient State for Metabolic Perturbations
Paper: Totoro: Identifying Active Reactions During the Transient State for Metabolic Perturbations. Mariana Galvão Ferrarini, et al. Front Genet. 2022;13:815476. PMC8905348, F4

Caption: Amino acid biosynthesis in the E. coli iJO1366 model. (A) Schematic representation of carbon sources with closely related amino acids. Glycolysis/Gluconeogenesis in green; TCA cycle in blue and Pentose Phosphate Pathway in purple. (B) Totoro results explaining the accumulation of valine (Val) and alanine (Ala) in the pyruvate (Pyr) pulse; accumulation of phenylalanine (Phe) from the glucose (Glc) pulse and accumulation of threonine (Thr) from the succinate (Succ) pulse. For simplicity reasons, side compounds and cofactors were excluded from the figure. Dashed arrows indicate several reactions from the shikimate and chorismate pathways. Abbreviations for reaction names are as follows: VALTA, valine transaminase; VPAMTr, valine-pyruvate aminotransferase; CHORM, chorismate mutase; PPNDH, prephenate dehydratase; PHETA1, phenylalanine transaminase; ASPTA, aspartate transaminase; ASPK, aspartate kinase; ASAD, aspartate-semialdehyde dehydrogenase; HSDy, homoserine dehydrogenase; HSK, homoserine kinase; THRS, threonine synthase; THRD_L, L-threonine deaminase.
